Organism: Frankia alni (strain DSM 45986 / CECT 9034 / ACN14a)

Sub-pathway: pyruvate from D-glyceraldehyde 3-phosphate
Step 2 of 5: Phosphoglycerate kinase, gene pgk (FRAAL4587), UniProt Q0RH06, EC 2.7.2.3
  (2R)-3-phosphoglycerate + ATP = (2R)-3-phospho-glyceroyl phosphate + ADP [RHEA:14801]
  Location: Cytoplasm
  Evidence for the pathway: by sequence model
Step 3 of 5: 2,3-bisphosphoglycerate-dependent phosphoglycerate mutase, gene gpmA (FRAAL0964), UniProt Q0RS35, EC 5.4.2.11
  (2R)-2-phosphoglycerate = (2R)-3-phosphoglycerate [RHEA:15901]
  Function: Catalyzes the interconversion of 2-phosphoglycerate and 3-phosphoglycerate.
  Evidence for the pathway: by sequence model
Step 4 of 5: Enolase, gene eno (FRAAL6233), UniProt Q0RCG8, EC 4.2.1.11
  (2R)-2-phosphoglycerate = phosphoenolpyruvate + H2O [RHEA:10164]
  Cofactors: Mg(2+)
  Location: Cytoplasm. Secreted. Cell surface
  Evidence for the pathway: by sequence model

Pathway: glycolysis (carbohydrate degradation) in Frankia alni (strain DSM 45986 / CECT 9034 / ACN14a).
